# Central root cap, tissue not stated

Organism: Oryza sativa
Source: GreenCells
Tissue: tissue not stated

Published markers (1):
- LOC_Os01g73700: -; PCMDB
